MNXR178260: RXN-699.c

Reaction: 2-cis-(+)-abscisic aldehyde (MNXM1998) = CPD1F-92 (MNXM507082)
Not balanced or not checked.
Compounds:
- 2-cis-(+)-abscisic aldehyde (MNXM1998; chebi:31157), C15H20O3, charge 0, SMILES CC1=CC(=O)CC(C)(C)[C@@]1(O)/C=C/C(C)=C\C=O
- CPD1F-92 (MNXM507082; seedM:cpd28829)

The same reaction in each source database:
- ModelSEED rxn28332 (RXN-699.c): CPD1F-92 = 2 H+ + Abscisic aldehyde
